Cation efflux system protein cusF (cusF, b0573, UniProt P77214)

Organism: Escherichia coli K-12 MG1655
Location: Periplasm
General function: Involved in copper ion binding
Specific function: Part of a cation efflux system that mediates resistance to copper and silver. Binds one copper per polypeptide

Metabolites
Copper; Hydrogen ion

References
PMID 9278503, PMID 11283292, PMID 12813074, PMID 16738553, PMID 8905232, PMID 11399769